Organism: Sorghum bicolor (Sorghum) (Sorghum vulgare)

Member: Phosphoenolpyruvate carboxylase 3, UniProt P15804, EC 4.1.1.31
  oxaloacetate + phosphate = phosphoenolpyruvate + hydrogencarbonate [RHEA:28370]
  Cofactors: Mg(2+)
  Regulation: By light-reversible phosphorylation.
  Location: Cytoplasm

Pathway: C4 acid pathway (photosynthesis) in Sorghum bicolor (Sorghum) (Sorghum vulgare).
